Curated chemical-gene interactions, Comparative Toxicogenomics Database
Organism: Rattus norvegicus

Interactions in context:
- [the compound co-treated with potassium oxonate] inhibits the reaction [Trinitrobenzenesulfonic Acid results in increased expression of IL1B protein] (PMID 20868668)
- the compound inhibits the reaction [Trinitrobenzenesulfonic Acid results in increased expression of IL1B protein] (PMID 20868668)
- SCH 442416 inhibits the reaction [the compound inhibits the reaction [Trinitrobenzenesulfonic Acid results in increased expression of IL1B protein]] (PMID 20868668)
- the compound inhibits the reaction [Trinitrobenzenesulfonic Acid results in increased activity of MPO protein] (PMID 20868668)
- [potassium oxonate co-treated with the compound] inhibits the reaction [Trinitrobenzenesulfonic Acid results in increased activity of MPO protein] (PMID 20868668)
- SCH 442416 inhibits the reaction [the compound inhibits the reaction [Trinitrobenzenesulfonic Acid results in increased activity of MPO protein]] (PMID 20868668)
- [the compound co-treated with potassium oxonate] inhibits the reaction [Trinitrobenzenesulfonic Acid results in increased expression of TNF protein] (PMID 20868668)
- the compound inhibits the reaction [Trinitrobenzenesulfonic Acid results in increased expression of TNF protein] (PMID 20868668)
- SCH 442416 inhibits the reaction [the compound inhibits the reaction [Trinitrobenzenesulfonic Acid results in increased expression of TNF protein]] (PMID 20868668)

Effects on cell and tissue processes:
- the compound inhibits the reaction [Trinitrobenzenesulfonic Acid results in increased lipid catabolic process], in Colon (PMID 20868668)
- [potassium oxonate co-treated with the compound] inhibits the reaction [Trinitrobenzenesulfonic Acid results in increased lipid catabolic process], in Colon (PMID 20868668)
- SCH 442416 inhibits the reaction [the compound inhibits the reaction [Trinitrobenzenesulfonic Acid results in increased lipid catabolic process]], in Colon (PMID 20868668)
- [methylmercuric chloride affects sensory processing] which results in increased abundance of the compound, in Feces (PMID 31918252)

Compound: Inosine Monophosphate (MeSH D007291)
